A compound

## Properties
* Formula: C25H34O14
* Exact mass: 558.1949
* Mol weight: 558.53

## Classification
* Lipids > PR  Prenol lipids > PR01 Isoprenoids > PR0102 C10 isoprenoids (monoterpenes) > PR010207 Iridoid, 10-alkyliridoid and secoiridoid monoterpenoids
* Glycosides > O-glycosides > Iridoid glycosides

The compound described above: 7-Epiloganin tetraacetate
KEGG compound C11662

## Cross-references
* PubChem: 13827
* LIPIDMAPS: LMPR0102070029
* NIKKAJI: J2.775.764B
